MNXR142043: reaction in the MetaNetX namespace

Reaction: Molybdopterin + 2 phosphate = 7,8-Dihydroneopterin 3'-triphosphate + 2 H2O
Not balanced or not checked.

The same reaction in each source database:
- ModelSEED rxn03172: 2 H2O + 7,8-Dihydroneopterin 3'-triphosphate = 2 Phosphate + Molybdopterin
